trans-anhydromevalonate 5-phosphate carboxy-lyase
KEGG reaction R12895
Also called: (2E)-3-methyl-5-phosphooxypent-2-enoate carboxy-lyase

Equation:
trans-Anhydromevalonate 5-phosphate <=> Isopentenyl phosphate + CO2

Compounds:
  CO2 (C00011, CO2)
  Isopentenyl phosphate (C20345, C5H11O4P)
  trans-Anhydromevalonate 5-phosphate (C22453, C6H11O6P)

Substrate-product pairs:
  Isopentenyl phosphate / trans-Anhydromevalonate 5-phosphate (RC00667)

Pathways:
  Terpenoid backbone biosynthesis (map00900)
  Metabolic pathways (map01100)
  Biosynthesis of secondary metabolites (map01110)

Modules:
  C5 isoprenoid biosynthesis, mevalonate pathway, archaea (M00849)

Enzymes:
  anhydromevalonate phosphate decarboxylase (EC 4.1.1.126)

Orthologs:
  flavin prenyltransferase (ubiX, bsdB, K03186): budding yeast PAD1; E. coli ubiX
  anhydromevalonate phosphate decarboxylase (K25518)

Comment:
  trans-anhydromevalonate 5-phosphate decarboxylase

Cross-references:
  RHEA: 78974

References:
  Hayakawa H et al. Modified mevalonate pathway of the archaeon Aeropyrum pernix proceeds via trans-anhydromevalonate 5-phosphate. Proc Natl Acad Sci U S A 115:10034-10039 (2018) PMID:30224495
